MNXR181543: alcohol dehydrogenase [NAD(P)+]

Reaction: NADH (MNXM10) + crocetin dialdehyde (MNXM4535) = neoabietadiene-diol (MNXM12440) + NAD(+) (MNXM8)
Not balanced or not checked.
EC numbers: 1.1.1.71 (alcohol dehydrogenase [NAD(P)(+)])

The same reaction in each source database:
- ModelSEED rxn36217 (alcohol dehydrogenase [NAD(P)+]; ALCOHOL-DEHYDROGENASE-NADP+-RXN.c.metaexp.CPD-8660_CPD-8710_NAD_NADH; alcohol dehydrogenase [NAD(P)]; alcohol:NAD(P)+ oxidoreductase; aldehyde reductase (NADPH/NADH); retinal reductase): NAD + neoabietadiene-diol = NADH + 7 H+ + Crocetin dialdehyde
